SLC1A6: pathway-derived functional interactions
Reactome functional interaction network. Organism: Homo sapiens.

SLC1A6 is inhibited by (-) [inhibition] ARL6IP5.